MNXR170853: reaction in the MetaNetX namespace

Reaction: AH2 (MNXM1105763) + S-methyl-1-thio-D-xylulose 5-phosphate (MNXM114435) = A (MNXM35) + 1-deoxy-D-xylulose 5-phosphate (MNXM622) + methanethiol (MNXM652)
Not balanced or not checked.

The same reaction in each source database:
- Rhea 57096: S-methyl-1-thio-D-xylulose 5-phosphate + AH2 = 1-deoxy-D-xylulose 5-phosphate + methanethiol + A
